Regulatory and catabolic pathways for glucose and xylose metabolism in E
Catabolic Division of Labor Enhances Production of D-Lactate and Succinate From Glucose-Xylose Mixtures in Engineered Escherichia coli Co-culture Systems. Andrew D. Flores, et al. Front Bioeng Biotechnol. 2020;8:329. PMC7214542, F1

Regulatory and catabolic pathways for glucose and xylose metabolism in E. coli. The primary mechanism for glucose transport in E. coli is through the phosphoenolpyruvate: sugar phosphotransferase system (PTS), including components EIIBCGlc, EIIAGlc, Hpr, and EI (encoded by ptsG, crr, ptsH, and ptsI, respectively). Under high glucose concentrations, glucose is transported via EIICBGlc, leading to more abundant unphosphorylated EIICAGlc that inhibits adenylate cyclase (AC) and lowers cAMP levels. Glucose-induced catabolite repression is mainly caused by low levels of cAMP which leads to non-functional CRP. Without CRP activation, the transcriptional activation of xylose catabolism pathways cannot be achieved. Under low glucose concentrations, AC is active due to the decreased amount of unphosphorylated EIICAGlc, thus leading to increased cAMP levels and activated CRP. Both activated CRP and XylR (activated when bound by xylose) are required to activate the xylose catabolic operons, xylAB and xylFGH. Phosphorylated sugar intermediates enter glycolysis or PPP pathways for full degradation. GalP functions as an alternative non-PTS glucose transporter and glk encodes cytoplasmic glucokinase to phosphorylate glucose for further glycolysis. Glucose uptake systems including both PTS components and GalP as well as Glk and XylR indicated in red ovals are genetic engineering targets to construct sugar specialists. Abbreviation: AC, adenylate cyclase; CRP, cAMP receptor protein; PPP, pentose phosphate pathway; Glc, glucose; Glc-6P, glucose 6-phosphate; Xyl; xylose.

Automatic matches of the figure's words to Homo sapiens gene names (unchecked): HPR, CRP, GALP, PTS
